Organism: Homo sapiens

Regulation collected from pathway and interaction resources:
AR (Androgen receptor) regulates transcription of [this gene product] [HTRIdb; PMID 20610535]
FOXP3 (Forkhead box protein P3) regulates transcription of [this gene product] [HTRIdb; PMID 20554955]

Intercellular roles and location: intracellular, transmembrane

Target: GALNT13
Identifier: Q8IUC8
Protein name: Polypeptide N-acetylgalactosaminyltransferase 13